Reaction: CO2 (MNXM13) + nonadec-1-ene (MNXM64859) + 2 H2O (WATER) = H(+) (MNXM1) + eicosanoate (MNXM2976) + H2O2 (MNXM732620)
Mass and charge balanced.
Compounds:
- CO2 (MNXM13; chebi:16526), CO2, charge 0, SMILES O=C=O
- nonadec-1-ene (MNXM64859; chebi:64503), C19H38, charge 0, SMILES C=CCCCCCCCCCCCCCCCCC
- H2O (WATER; mnx:WATER), H2O, charge 0, SMILES [H]O[H]
- H(+) (MNXM1; mnx:PROTON), H, charge 1, SMILES [H+]
- eicosanoate (MNXM2976; chebi:32360), C20H39O2, charge -1, SMILES CCCCCCCCCCCCCCCCCCCC(=O)[O-]
- H2O2 (MNXM732620; chebi:16240), H2O2, charge 0, SMILES [H]OO[H]

The same reaction in each source database:
- MetaCyc: arachidate + hydrogen peroxide + H+ => 1-nonadecene + CO2 + 2 H2O
- ModelSEED: H2O2 + H+ + Arachidic acid = 2 H2O + CO2 + 1-nonadecene

Names: fatty acid decarboxylase; RXN-13242.c

Source identifiers: MetaCyc RXN-13242, ModelSEED rxn23496
MetaNetX MNXR117965
